Organism: Thermoanaerobacter ethanolicus X514
Source: RegPrecise 3
Regulator type: RNA regulatory element
Size: 8 genes in 3 operons
Method: comparative genomics reconstruction; positions are relative to the first gene's start codon

Regulated operons:
Operon thiD-thiE-thiM-thiW-cytX-thiM
  Element: ACAAGTGCTAGGGGA... at -159 (score 82.6)
  thiD (ThiD): Phosphomethylpyrimidine kinase (EC 2.7.4.7)
  thiE (ThiE): Thiamin-phosphate pyrophosphorylase (EC 2.5.1.3)
  thiM (Teth514_0567): Hydroxyethylthiazole kinase (EC 2.7.1.50)
  thiW (Teth514_0568): Substrate-specific component ThiW of predicted thiazole ECF transporter
  cytX (Teth514_0569): Predicted hydroxymethylpyrimidine transporter CytX
  thiM (Teth514_0570): Hydroxyethylthiazole kinase (EC 2.7.1.50)
Operon thiC
  Element: TATTTGCCACATGGG... at -154 (score 80.9)
  thiC (Teth514_0974): Thiamin biosynthesis protein ThiC
Operon thiT
  Element: ATGTCCGCTGGGGGA... at -164 (score 78.9)
  thiT (Teth514_0633): Substrate-specific component ThiT of thiamin ECF transporter

Regulon: TPP regulon
Biological process: Thiamine biosynthesis
Effector: Thiamine pyrophosphate
Regulator family: RF00059
Regulog: TPP - Thermoanaerobacterales
